Adenosylcobalamin biosynthesis in Mycobacterium marinum (strain ATCC BAA-535 / M)

Class: Cofactor biosynthesis

Member: Cobyric acid synthase, gene cobQ (MMAR_3838), UniProt B2HNJ6
  Function: Catalyzes amidations at positions B, D, E, and G on adenosylcobyrinic A,C-diamide. NH(2) groups are provided by glutamine, and one molecule of ATP is hydrogenolyzed for each amidation.
  Evidence for the pathway: by sequence model

Sub-pathway: adenosylcobalamin from cob(II)yrinate a,c-diamide
Step 7 of 7: Adenosylcobinamide-GDP ribazoletransferase, gene cobS (MMAR_3253), UniProt B2HGX7, EC 2.7.8.26
  alpha-ribazole + adenosylcob(III)inamide-GDP = adenosylcob(III)alamin + GMP + H(+) [RHEA:16049]
  alpha-ribazole 5'-phosphate + adenosylcob(III)inamide-GDP = adenosylcob(III)alamin 5'-phosphate + GMP + H(+) [RHEA:23560]
  Cofactors: Mg(2+)
  Location: Cell membrane; Multi-pass membrane protein
  Function: Joins adenosylcobinamide-GDP and alpha-ribazole to generate adenosylcobalamin (Ado-cobalamin). Also synthesizes adenosylcobalamin 5'-phosphate from adenosylcobinamide-GDP and alpha-ribazole 5'-phosphate.
  Evidence for the pathway: by sequence model
